Metacycline Action Pathway (PW128365)

Organism: Homo sapiens
Category: Drug Action

Description
Metacycline is a broad-spectrum antibiotic from the tetracycline family that differs as it is excreted more slowly and maintains a more effective concentration within the blood for an extended period of time. It binds to the 16S unit of the 30S ribosomal subunit which prevents tRNA from binding to the A site of the ribosome, preventing cell growth and translation from occurring.

Compounds and other labels in the diagram
Bacterial Ribosome; Methacycline; Protein; Ribosome

References
PMID 817646, PMID 4945155, PMID 4970420